# strychnine 10-hydroxylase
EC 1.14.14.189
Class: Oxidoreductases > Acting on paired donors, with incorporation or reduction of molecular oxygen > With reduced flavin or flavoprotein as one donor, and incorporation of one atom of oxygen into the other donor
Systematic name: strychnine,[NADPH---hemoprotein reductase]:oxygen oxidoreductase (10-hydroxylating)
Also called: CYP82D36

Reaction:
  strychnine + [reduced NADPH---hemoprotein reductase] + O2 = 10-hydroxystrychnine + [oxidized NADPH---hemoprotein reductase] + H2O

Reactions in KEGG:
  Strychnine + [Reduced NADPH---hemoprotein reductase] + Oxygen <=> 10-Hydroxystrychnine + [Oxidized NADPH---hemoprotein reductase] + H2O (R13338)

Substrates:
  strychnine; [reduced NADPH---hemoprotein reductase]; O2

Products:
  10-hydroxystrychnine; [oxidized NADPH---hemoprotein reductase]; H2O

Pathways:
  Indole alkaloid biosynthesis (map00901)
  Metabolic pathways (map01100)
  Biosynthesis of secondary metabolites (map01110)

Comment:
  A cytochrome P-450 (heme-thiolate) protein. The enzyme, isolated from the tree Strychnos nux-vomica, participates in the biosynthesis of brucine.

Orthologs:
  strychnine 10-hydroxylase (K27786)

History:
  EC 1.14.14.189 created 2024

References:
  Hong B et al. Biosynthesis of strychnine. Nature 607:617-622 (2022) PMID:35794473
